ModelSEED model template for human. Each reaction is followed by the functional roles that bring it into a model.

Muconolactone <=> H+ + cis,cis-Muconate (rxn02782; conditional)
  requires: Muconate cycloisomerase (EC 5.5.1.1)
Muconolactone <=> H+ + 3-oxoadipate-enol-lactone (rxn02971; conditional)
  requires: Muconolactone isomerase (EC 5.3.3.4)

These steps belong to the pathway Metabolism of Aromatic Compounds.